# ATP:HCO3- phosphotransferase
KEGG reaction R10948

Equation
ATP + HCO3- <=> ADP + Carboxyphosphate

Compounds
  ATP (C00002, C10H16N5O13P3)
  ADP (C00008, C10H15N5O10P2)
  HCO3- (C00288, HCO3)
  Carboxyphosphate (C20969, CH3O6P)

Substrate-product pairs
  ATP / ADP (RC00002)
  HCO3- / Carboxyphosphate (RC03314)

Enzymes
  carbamoyl-phosphate synthase (glutamine-hydrolysing) (EC 6.3.5.5)

Orthologs
  carbamoyl-phosphate synthase (K01954)
  carbamoyl-phosphate synthase large subunit (carB, CPA2, K01955): budding yeast CPA2; Arabidopsis CARB; E. coli carB
  carbamoyl-phosphate synthase small subunit (carA, CPA1, K01956): budding yeast CPA1; Arabidopsis CARA; E. coli carA
  carbamoyl-phosphate synthase / aspartate carbamoyltransferase / dihydroorotase (CAD, K11540): human CAD
  carbamoyl-phosphate synthase / aspartate carbamoyltransferase (URA2, K11541): budding yeast URA2

Comment
  a part of multi-step reaction (see R00575, R00256+R10948+R10949+R01395)

Cross-references
  RHEA: 46747
